Candidate Homo sapiens genes, from OCR of the figure and alias matching: TPM1, MYBPC1, FADS2, AK6, MTMR7, MDH1, COX7C, OLAH, CA4, HAAO

Caption: Functionally annotated DEPs mapped onto major pathways affected by 6PPD-Q, including glycolysis and the TCA cycle. Red round boxes indicate upregulated proteins, and blue round boxes indicate downregulated proteins. Yellow round boxes indicate significantly regulated proteins. Protein names and full gene designations are as follows: tpm1 (tropomyosin-1), mybpc1 (myosin-binding protein C), dspa (desmoplakin a), scp2a (sterol carrier protein 2), fads2 (fatty acid desaturase 2), cept1a (choline/ethanolamine phosphotransferase 1a), mtmr7 (myotubularin-related protein 7), dgkaa (diacylglycerol kinase alpha a), LOC109111832 (sterol 14alpha-demethylase), ak6 (adenylate kinase isoenzyme 6), entpd2a.2 (Ectonucleoside triphosphate diphosphohydrolase), dao.2 (D-amino acid oxidase), amy (Alpha-amylase), mdh1 (malate dehydrogenase), cox7c (cytochrome c oxidase subunit 7c), olah (S-acyl fatty acid synthase thioesterase, medium chain isoform 1), ca4 (carbonic anhydrase 4), and haao (3-hydroxyanthranilate 3,4-dioxygenase)
Paper: Adverse effects of 6PPD-quinone bioaccumulation at environmentally relevant concentrations on Cyprinus carpio growth and development. Yooeun Chae, et al. Sci Rep. 2026;16(NA). PMC12905242, F4
Pathway figure: Functionally annotated DEPs mapped onto major pathways affected by 6PPD-Q, including glycolysis and the TCA cycle
